Model of the proposed regulatory network of chicken cell proliferation
MiR-17-5p and miR-20a promote chicken cell proliferation at least in part by upregulation of c-Myc via MAP3K2 targeting. Xiaofei Zhang, et al. Sci Rep. 2017;7:15852. PMC5696470, F10

Model of the proposed regulatory network of chicken cell proliferation. The miR-17-92 cluster, MAP3K2, E2F1 and c-Myc form a complex regulatory feedback network to regulate chicken cell proliferation. The miR-17-92 cluster promotes chicken cell proliferation via upregulation of c-Myc by targeting MAP3K2, which inhibits c-Myc expression through the MAPK signaling pathway. In addition to MAP3K2, the miR-17-92 cluster can also promote cell proliferation via targeting other target genes such as PTEN and TGFBR2. The c-Myc and E2F1 can activate the transcription of each other, and both of them directly promote the miR-17-92 cluster expression. However, the miR-17-92 cluster postranscriptionally suppresses E2F1 expression through its two members (miR-17-5p and miR-20a). thus counterbalancing the positive feedback loop of E2F1 and c-Myc. Darker lines denote evidence provided in the present study, and the dashed lines denote evidence based on the literature [17, 58].

Automatic matches of the figure's words to Homo sapiens gene names (unchecked): MAP3K2, E2F1, MYC
